EC 4.1.1.5: acetolactate decarboxylase

Reaction catalysed:
- (2S)-2-acetolactate + H(+) = (R)-acetoin + CO2
Other names: (S)-2-hydroxy-2-methyl-3-oxobutanoate carboxy-lyase
Class: Lyases (EC 4.-.-.-) > Carbon-carbon lyases (EC 4.1.-.-) > Carboxy-lyases (EC 4.1.1.-)
Rhea reactions: (2S)-2-acetolactate + H(+) = (R)-acetoin + CO2 (RHEA:21580)
Pathways recorded on its proteins:
- Polyol metabolism; (R,R)-butane-2,3-diol biosynthesis; (R,R)-butane-2,3-diol from pyruvate (11)

Swiss-Prot proteins (11 in 11 organisms):
- Bacillus licheniformis (strain ATCC 14580 / DSM 13 / JCM 2505 / CCUG 7422 / NBRC 12200 / NCIMB 9375 / NCTC 10341 / NRRL NRS-1264 / Gibson 46): alsD (Q65E52)
- Bacillus subtilis (strain 168): alsD (Q04777)
- Brevibacillus brevis (Bacillus brevis): aldB (P23616)
- Klebsiella aerogenes (Enterobacter aerogenes): budA (P05361)
- Klebsiella terrigena (Raoultella terrigena): budA (Q04518)
- Lactococcus lactis subsp. cremoris (strain MG1363): aldB (P77880)
- Lactococcus lactis subsp. lactis (strain IL1403) (Streptococcus lactis): aldB (P95676)
- Methanosarcina mazei (strain ATCC BAA-159 / DSM 3647 / Goe1 / Go1 / JCM 11833 / OCM 88) (Methanosarcina frisia): MM_0639 (Q8PZ55)
- Methylococcus capsulatus (strain ATCC 33009 / NCIMB 11132 / Bath): budA (Q607C3)
- Streptococcus thermophilus: aldC (Q8L208)
- Vibrio cholerae serotype O1 (strain ATCC 39315 / El Tor Inaba N16961): VC_1589 (Q9KRP7)
